Organism: Saccharomyces cerevisiae S288C
Assembly: Heteropentamer

Components:
CDC34 (Ubiquitin-conjugating enzyme E2-34 kDa, UniProt P14682), 1 copy
GRR1 (SCF E3 ubiquitin ligase complex F-box protein GRR1, UniProt P24814), 1 copy
SKP1 (Suppressor of kinetochore protein 1, UniProt P52286), 1 copy
HRT1 (RING-box protein HRT1, UniProt Q08273), 1 copy
CDC53 (Cell division control protein 53, UniProt Q12018), 1 copy

EC: 6.3.2.19
Evidence: biological system reconstruction evidence based on inference from background scientific knowledge used in manual assertion (ECO:0005547)
References: PMID 10213692, PMID 15571813, PMID 15688063

Complex: SCF-Grr1 ubiquitin ligase complex
Complex Portal accession: CPX-3241

SCF-Grr1 is a member of the SCF (Skp1-Cullin-F-box) E3 ubiquitin ligase family, in which the F-box protein, Grr1, forms the substrate recognition subunit. It is required for the G1/S cell cycle transition, when it ubiquitinates and targets proteins such as CLN1/2 and GIC2 for degradation. It is a central component in glucose-induced signal transduction, regulating the induction of the glucose transporter Hxt1 via degradation of Mth1 when glucose is abundant. Grr1 is also responsible for the ubiquitination and degradation of several metabolic enzymes and proteins involved in glycolysis and amino-acid biosynthesis.The active complex may be a homodimer.

Gene Ontology: ubiquitin protein ligase activity (GO:0061630); G1/S transition of mitotic cell cycle (GO:0000082); positive regulation of glucose transmembrane transport (GO:0010828); SCF ubiquitin ligase complex (GO:0019005); ubiquitin-dependent protein catabolic process (GO:0006511)